Serine/threonine-protein phosphatase 2A regulatory subunit B'' subunit beta (gene PPP2R3B, UniProt Q9Y5P8, HMDBP09425); also called PP2A subunit B isoform PR48, Protein phosphatase 2A 48 kDa regulatory subunit

Organism: Homo sapiens
Type: enzyme
Location: Nucleus
General function: Involved in calcium ion binding
Specific function: The B regulatory subunit might modulate substrate selectivity and catalytic activity, and also might direct the localization of the catalytic enzyme to a particular subcellular compartment

Associated metabolites:
Calcium; Phosphate; Water

Gene Ontology:
Function: cation binding; binding; calcium ion binding; metal ion binding; ion binding

References:
PMID 15489334, PMID 18691976, PMID 15772651, PMID 18083107, PMID 10629059, PMID 12605688